A KEGG ortholog group

The ortholog described above: g-renin
KEGG ortholog K01339
Symbol: KLK16
EC: 3.4.21.54

## Genes in model organisms
- Mus musculus (house mouse): Klk1b16
